# CHFR
Type: protein
Organism: Homo sapiens
Identifier: Q96EP1
Protein name: E3 ubiquitin-protein ligase CHFR

Curated causal relations that act on it:
USP7 (Ubiquitin C-terminal hydrolase 7) stabilizes CHFR by deubiquitination.
  Evidence (PMID 17442268; Homo sapiens, HEK-293 cell): In this study, we identified USP7 (also known as HAUSP), which is a member of a family of proteins that cleave polyubiquitin chains and/or ubiquitin precursors, as an interacting protein with Chfr by immunoaffinity purification and mass spectrometry, and their interaction greatly increases the stability of Chfr. In fact, USP7 can remove ubiquitin moiety from the autoubiquitinated Chfr both in vivo and in vitro, which results in the accumulation of Chfr in the cell. USP7 mediates deubiquitination of Chfr.

Ub:E2 (complex: E2 conjugating enzyme, Ubiquitin) up-regulates the activity of CHFR by ubiquitination.
  Evidence (PMID 34199813; Homo sapiens): The ubiquitination process is mediated sequentially by three classes of enzymes consisting of a Ub-activating enzyme E1, a Ub-conjugating enzyme E2, and a Ub ligase E3. Ub is first activated by E1 in an adenosine 5′-triphosphate (ATP)-dependent manner t

CHFR (E3 ubiquitin-protein ligase CHFR) destabilizes CHFR by ubiquitination.
  Evidence (PMID 17442268; Homo sapiens, HEK-293 cell): In this study, we identified USP7 (also known as HAUSP), which is a member of a family of proteins that cleave polyubiquitin chains and/or ubiquitin precursors, as an interacting protein with Chfr by immunoaffinity purification and mass spectrometry, and their interaction greatly increases the stability of Chfr. In fact, USP7 can remove ubiquitin moiety from the autoubiquitinated Chfr both in vivo and in vitro, which results in the accumulation of Chfr in the cell. USP7 mediates deubiquitination of Chfr.